SEC61B: pathway-derived functional interactions
Reactome functional interaction network. Organism: Homo sapiens.

SEC61B acts on [catalysis, same complex, shared input] BAG6, GET4, SGTA, UBL4A.
SEC61B acts on and is acted on by [catalysis, same complex, shared input] GET3, SEC61G.
SEC61B acts on and is acted on by [catalysis, shared input] ALDH3A2, CYB5A, EMD, HMOX1, OTOF, SERP1, STX1A, STX5, UBE2J2, VAMP2, VAPA.
SEC61B is acted on by [catalysis] SEC11A, SEC11C, SPCS1, SPCS2, SPCS3.
SEC61B is functionally linked, without direction, to [same complex, shared input] CAMLG, FAU, GET1, RPL10, RPL10A, RPL11, RPL12, RPL13, RPL13A, RPL14, RPL15, RPL17, RPL18, RPL18A, RPL19, RPL21, RPL22, RPL23, RPL23A, RPL24, RPL26, RPL27, RPL27A, RPL28, RPL29, RPL3, RPL30, RPL31, RPL32, RPL34, RPL35, RPL35A, RPL36, RPL36A, RPL37, RPL37A, RPL38, RPL39, RPL4, RPL41, RPL5, RPL6, RPL7, RPL7A, RPL8, RPL9, RPLP0, RPLP1, RPLP2, RPS10, RPS11, RPS12, RPS13, RPS14, RPS15, RPS15A, RPS16, RPS17, RPS18, RPS19, RPS2, RPS20, RPS21, RPS23, RPS24, RPS25, RPS26, RPS27, RPS27A, RPS28, RPS29, RPS3, RPS3A, RPS4X, RPS4Y1, RPS5, RPS6, RPS7, RPS8, RPS9, RPSA, UBA52.
SEC61B is functionally linked, without direction, to [same complex] DDOST, RPN1, RPN2, SEC61A1, SEC61A2, SSR1, SSR2, SSR3, SSR4, TRAM1.
SEC61B is functionally linked, without direction, to [shared input] SRP14, SRP19, SRP54, SRP68, SRP72, SRP9, SRPRA, SRPRB.